Compound: Plastoquinone-9
KEGG compound C10385
Also called: Plastoquinone A

Properties:
  Formula: C53H80O2
  Exact mass: 748.6158
  Mol weight: 749.20

Reactions:
  Plastoquinol-9 + 2 Oxidized plastocyanin + 2 H+ <=> Plastoquinone-9 + 2 Reduced plastocyanin + 4 H+ (R08409, EC 7.1.1.6)

Cross-references:
  CAS: 4299-57-4
  PubChem: 12571
  KNApSAcK: C00002851
  NIKKAJI: J28.582J
